Pathway figure: ISG15 regulates IFNG immunity against pathogen infection
Paper: ISG15 regulates IFN-γ immunity in human mycobacterial disease. Jun-Bao Fan, et al. Cell Res. 2013 Feb;23(2):173-175. PMC3567825, Figure 1
Automatic matches of the figure's words to Homo sapiens gene names (unchecked): ISG15, APC, IFNA1, IFNB1

Caption: ISG15 regulates IFN-γ immunity against pathogen infection. Pathogen infection triggers the release of IFN-α/β and in turn upregulates ISG15 expression in the cells, including granulocytes, which are the major source for the secretion of free ISG15 into extracellular compartment. Subsequent induction of IFN-γ production mainly from NK cells by free ISG15 plays an essential role in IFN-γ immunity against the pathogen infection. Potential feedback between IFN-γ production and IFN-α/β signal pathway is unclear. M, macrophage; T, T cell; B, B cell; NK, natural killer cell; APC, antigen presenting cell.
